Globoside Branched Forssman (d18:0)
===================================

SwissLipids class SLM:000758259.
Synonyms: alpha-D-GalNAc-(1->3)-beta-D-GalNAc-(1->3)-(beta-D-Gal-(1->3)-beta-D-GalNAc-(1->4))-alpha-D-Gal-(1->4)-beta-D-Gal-(1->4)-beta-D-Glc-(1<->1')-ceramide(d18:0)
Parent class: Globoside Branched Forssman
Formula: C67H117N4O38R
SMILES: [C@@H]1([C@H](O[C@@H](O[C@@H]2[C@H]([C@@H](O[C@H]3[C@H](O[C@@H](O[C@@H]4[C@H](O[C@@H](OC[C@@H]([C@@H](CCCCCCCCCCCCCCC)O)NC(=O)*)[C@@H]([C@H]4O)O)CO)[C@@H]([C@H]3O)O)CO)O[C@@H]([C@@H]2O[C@@H]5O[C@@H]([C@H](O)[C@@H]([C@H]5NC(C)=O)O[C@H]6[C@@H]([C@H]([C@@H](O)[C@H](O6)CO)O)O)CO)CO)O)[C@@H]([C@H]1O[C@@H]7[C@@H]([C@H]([C@@H](O)[C@H](O7)CO)O)NC(C)=O)NC(C)=O)CO)O
ChEBI: CHEBI:141189
Lipid structures in the class: 85